ARL3: pathway-derived functional interactions
Reactome functional interaction network. Organism: Homo sapiens.

- ARL3 is acted on by [catalysis, same complex, shared input] RP2.
- ARL3 is functionally linked, without direction, to [same complex, shared input] CYS1, NPHP3, UNC119B.